Pathway figure: Conserved fatty acids biosynthesis pathway based on the Lb
Paper: Lactobacillus paracasei A13 and High-Pressure Homogenization Stress Response. Lorenzo Siroli, et al. Microorganisms. 2020 Mar;8(3):439. PMC7143770, F1
Text mining of the figure suggests these Mus musculus genes: Cle, Ccd, Mch, H20

Caption: Schematic representation of the conserved fatty acids biosynthesis pathway based on the Lb. paracasei ATCC334 fatty acids synthesis model. In red are highlighted the genes considered in this study. Acc genes (accA, accB, accC, accD) are involved in the malonyl-CoA synthesis. Malonyl-ACP Malonyl-CoA:ACP transacylase (fabD) catalyze the coenzyme A substitution with an acyl carrier protein (ACP). Malonyl-ACP is condensed by 3-oxoacyl-ACP synthase (fabH) to acetyl-CoA, producing a β-ketoacyl-ACP. Ketoacyl-ACP reductase (fabG) starts with a reduction and is followed by a dehydration executed by 3-hydroxyacyl-ACP- dehydratase (fabZ). A second reduction by enoyl-ACP-reductase (fabK) produces acyl-ACP. In order to continue the elongation reaction, acyl-ACPs are dehydrated by 3-oxoacyl-ACP synthase (fabF) and the elongation chain cycle starts again. Once sufficiently elongated, acyl-ACPs are processed by different hydrolytic enzymes depending on the chain length. Medium-chain fatty acids (i.e., C:12) are released by the esterase activity of the Medium-chain acyl-ACP hydrolase (mch).
